E3 ubiquitin-protein ligase CBL-B (gene CBLB, UniProt Q13191, HMDBP07559, locus 3q13.11); also called Casitas B-lineage lymphoma proto-oncogene b, RING finger protein 56, SH3-binding protein CBL-B, Signal transduction protein CBL-B

Organism: Homo sapiens
EC: 2.3.2.27
Location: Cytoplasm
General function: Involved in signal transducer activity
Specific function: E3 ubiquitin-protein ligase which accepts ubiquitin from specific E2 ubiquitin-conjugating enzymes, and transfers it to substrates, generally promoting their degradation by the proteasome. Negatively regulates TCR (T-cell receptor), BCR (B- cell receptor) and FCER1 (high affinity immunoglobulin epsilon receptor) signal transduction pathways. In naive T-cells, inhibits VAV1 activation upon TCR engagement and imposes a requirement for CD28 costimulation for proliferation and IL-2 production. Also acts by promoting PIK3R1/p85 ubiquitination, which impairs its recruitment to the TCR and subsequent activation. In activated T- cells, inhibits PLCG1 activation and calcium mobilization upon restimulation and promotes anergy. In B-cells, acts by ubiquitinating SYK and promoting its proteasomal degradation. May also be involved in EGFR ubiquitination and internalization
Domains: zf-C3HC4 (PF00097), UBA (PF00627), Cbl_N (PF02262), Cbl_N2 (PF02761), Cbl_N3 (PF02762)

Associated metabolites:
Calcium

Gene Ontology:
Component: organelle; membrane-bounded organelle; intracellular membrane-bounded organelle; nucleus
Function: cation binding; calcium ion binding; signal transducer activity; molecular transducer activity; protein binding; zinc ion binding; transition metal ion binding; ion binding; metal ion binding; binding
Process: cell surface receptor linked signaling pathway; signaling pathway; signaling

References:
PMID 15489334, PMID 18669648, PMID 18691976, PMID 17081983, PMID 18083107, PMID 17974005, PMID 19534553, PMID 16641997, PMID 12880961, PMID 10086340, PMID 11087752, PMID 11526404, PMID 7784085, PMID 9399639, PMID 10022120, PMID 11375397, PMID 12177062, PMID 15273720, PMID 16228008, PMID 17020880, PMID 17679095